One subsystem of iCBG21FR (BioModels MODEL2102050001), a genome-scale metabolic model of Corynebacterium glutamicum ATCC 13032: 20 reactions and 25 genes.

1. 3-oxoadipyl-CoA thiolase, EC 2.3.1.174, 2.3.1.16
   3-Oxoadipyl-CoA + Coenzyme A -> Succinyl-CoA + Acetyl-CoA  (cytosol)
   Genes: lcl_NC_006958_1_prot_WP_003859251_1_2275

2. Acetyl-CoA C-acetyltransferase, EC 2.3.1.9
   2 Acetyl-CoA <-> Coenzyme A + Acetoacetyl-CoA  (cytosol)
   Genes: lcl_NC_006958_1_prot_WP_003859251_1_2275

3. Acetyl-CoA C-acyltransferase (butanoyl-CoA) (r), EC 2.3.1.16, 2.3.1.9
   Butanoyl-CoA + Acetyl-CoA <-> Coenzyme A + 3-Oxohexanoyl-CoA  (cytosol)
   Genes: lcl_NC_006958_1_prot_WP_003859251_1_2275

4. Acetyl-CoA carboxylase, EC 6.4.1.2
   ATP + Bicarbonate + Acetyl-CoA -> Phosphate + Malonyl-CoA + H+ + ADP  (cytosol)
   Genes: lcl_NC_006958_1_prot_WP_003863615_1_684 or (lcl_NC_006958_1_prot_WP_003863615_1_684 and lcl_NC_006958_1_prot_WP_011013915_1_808)

5. Phosphotransacetylase, EC 2.3.1.8
   Acetyl-CoA + Phosphate <-> Coenzyme A + Acetyl phosphate  (cytosol)
   Genes: lcl_NC_006958_1_prot_WP_011015350_1_2628

6. Acetate kinase, EC 2.7.2.15, 2.7.2.1
   ATP + Acetate <-> ADP + Acetyl phosphate  (cytosol)
   Genes: lcl_NC_006958_1_prot_WP_003853648_1_2634 or lcl_NC_006958_1_prot_WP_003862874_1_2627

7. Methylmalonyl-CoA mutase, EC 5.4.99.2
   Succinyl-CoA -> (R)-Methylmalonyl-CoA  (cytosol)
   Genes: lcl_NC_006958_1_prot_WP_011014427_1_1488 and lcl_NC_006958_1_prot_WP_011014428_1_1489

8. Methylmalonyl-CoA epimerase, EC 5.1.99.1
   (R)-Methylmalonyl-CoA <-> (S)-Methylmalonyl-CoA  (cytosol)
   Genes: lcl_NC_006958_1_prot_WP_011014207_1_1181

9. Succinyl-CoA synthetase (ADP-forming), EC 6.2.1.5
   ATP + Coenzyme A + Succinate <-> Succinyl-CoA + ADP + Phosphate  (cytosol)
   Genes: lcl_NC_006958_1_prot_WP_003863158_1_2444 and lcl_NC_006958_1_prot_WP_011265968_1_2445

10. 4-aminobutyrate transaminase, EC 2.6.1.19
   2-Oxoglutarate + 4-Aminobutanoate -> L-Glutamate + Succinic semialdehyde  (cytosol)
   Genes: lcl_NC_006958_1_prot_WP_011013682_1_467 or lcl_NC_006958_1_prot_WP_011015122_1_2318

11. Methyl cis aconitase
   2-Methylcitrate <-> Methylisocitrate  (cytosol)
   Genes: lcl_NC_006958_1_prot_WP_003860267_1_2417

12. Methylisocitrate lyase, EC 4.1.3.30
   Methylisocitrate <-> Pyruvate + Succinate  (cytosol)
   Genes: lcl_NC_006958_1_prot_1027 or lcl_NC_006958_1_prot_WP_011013822_1_672 or lcl_NC_006958_1_prot_WP_011265603_1_635

13. L-lactate dehydrogenase, EC 1.1.1.27
   Nicotinamide adenine dinucleotide - reduced + Pyruvate + H+ -> L-Lactate + Nicotinamide adenine dinucleotide  (cytosol)
   Genes: lcl_NC_006958_1_prot_WP_011015483_1_2780

14. Pyruvate dehydrogenase, EC 1.2.1.51, 1.8.1.4, 1.2.4.1, 1.2.1.-, 2.3.1.12
   Pyruvate + Nicotinamide adenine dinucleotide + Coenzyme A -> Nicotinamide adenine dinucleotide - reduced + Acetyl-CoA + CO2  (cytosol)
   Genes: lcl_NC_006958_1_prot_WP_042383473_1_2879 or (lcl_NC_006958_1_prot_WP_011014958_1_2098 and lcl_NC_006958_1_prot_WP_011014985_1_2132) or (lcl_NC_006958_1_prot_WP_011013602_1_357 and lcl_NC_006958_1_prot_WP_011014958_1_2098 and lcl_NC_006958_1_prot_WP_011014985_1_2132)

15. Pyruvate dehydrogenase (lipoamide), EC 1.2.4.1
   Pyruvate + Lipoamide + H+ -> CO2 + S-Acetyldihydrolipoamide  (cytosol)
   Genes: lcl_NC_006958_1_prot_WP_011013602_1_357

16. Methylmalonate-semialdehyde dehydrogenase (propanol), EC 1.2.1.87
   Coenzyme A + Nicotinamide adenine dinucleotide + Propanal <-> Nicotinamide adenine dinucleotide - reduced + Propanoyl-CoA + H+  (cytosol)
   Genes: lcl_NC_006958_1_prot_WP_011013433_1_159

17. Propionyl-CoA carboxylase, EC 6.4.1.3
   Propanoyl-CoA + ATP + Bicarbonate -> H+ + ADP + (S)-Methylmalonyl-CoA + Phosphate  (cytosol)
   Genes: lcl_NC_006958_1_prot_WP_011013826_1_677

18. Phosphate acetyltransferase, EC 2.3.1.8, 2.3.1.222
   Propanoyl-CoA + Phosphate -> Propanoyl phosphate + Coenzyme A  (cytosol)
   Genes: lcl_NC_006958_1_prot_WP_011015350_1_2628

19. Methylmalonate-semialdehyde dehydrogenase (malonic semialdehyde), EC 1.2.1.27, 1.2.1.-, 1.2.1.18
   Nicotinamide adenine dinucleotide + Malonate semialdehyde + Coenzyme A -> Nicotinamide adenine dinucleotide - reduced + CO2 + Acetyl-CoA  (cytosol)
   Genes: lcl_NC_006958_1_prot_WP_011013433_1_159

20. Pyruvate dehydrogenase (dihydrolipoamide dehydrogenase) reversible, EC 1.8.1.4, 1.8.1.-
   Nicotinamide adenine dinucleotide + Dihydrolipoamide -> Nicotinamide adenine dinucleotide - reduced + Lipoamide + H+  (cytosol)
   Genes: lcl_NC_006958_1_prot_WP_011013602_1_357 or lcl_NC_006958_1_prot_WP_011013815_1_665

Genes: lcl_NC_006958_1_prot_WP_003859251_1_2275, lcl_NC_006958_1_prot_WP_011013682_1_467, lcl_NC_006958_1_prot_WP_011015122_1_2318, lcl_NC_006958_1_prot_WP_003863615_1_684, lcl_NC_006958_1_prot_WP_011013915_1_808, lcl_NC_006958_1_prot_WP_003853648_1_2634, lcl_NC_006958_1_prot_WP_003862874_1_2627, lcl_NC_006958_1_prot_WP_011015483_1_2780, lcl_NC_006958_1_prot_WP_003860267_1_2417, lcl_NC_006958_1_prot_1027, lcl_NC_006958_1_prot_WP_011013822_1_672, lcl_NC_006958_1_prot_WP_011265603_1_635, lcl_NC_006958_1_prot_WP_011014207_1_1181, lcl_NC_006958_1_prot_WP_011014427_1_1488, lcl_NC_006958_1_prot_WP_011014428_1_1489, lcl_NC_006958_1_prot_WP_011013433_1_159, lcl_NC_006958_1_prot_WP_042383473_1_2879, lcl_NC_006958_1_prot_WP_011014958_1_2098, lcl_NC_006958_1_prot_WP_011014985_1_2132, lcl_NC_006958_1_prot_WP_011013602_1_357, lcl_NC_006958_1_prot_WP_011013815_1_665, lcl_NC_006958_1_prot_WP_011013826_1_677, lcl_NC_006958_1_prot_WP_011015350_1_2628, lcl_NC_006958_1_prot_WP_003863158_1_2444, lcl_NC_006958_1_prot_WP_011265968_1_2445

Subsystem: G cgb00640